Dietary Fats
Mustela putorius furo, Comparative Toxicogenomics Database, MeSH D004041

Dietary Fats results in increased expression of protein:
- CYP1A1 (PMID 7701848)
